Relations of Homo sapiens AFG2A in Comparative Toxicogenomics Database, through Pathway Commons
Gene-to-gene relations here were derived automatically, often by joining two papers through a shared chemical. They need not mean that one gene acts on the other.

AFG2A has its state changed by AQP7 [PMID 11972053, 32406909]; AQP9 [PMID 11972053, 19341753, 32406909]; AS3MT [PMID 28537708, 32406909]; CTSL [PMID 23968587, 32406909]; GSTO1 [PMID 16930657, 32406909]; OGA; PNP [PMID 12928150, 19248796, 32406909]; SLCO1B1 [PMID 16479312, 32406909].
AFG2A is affected by Resveratrol [PMID 23557933]; aflatoxin B1 [PMID 30157460]; all-trans-retinoic acid [PMID 16604517, 33167477]; alpha phellandrene [PMID 25075043]; aristolochic acid A [PMID 33212167]; arsenite(3-) [PMID 32406909]; benzo[a]pyrene [PMID 20106945, 21632981, 34015484]; benzo[a]pyrene diol epoxide I [PMID 20018196, 20382639]; bortezomib [PMID 20977926]; butanal [PMID 26079696]; cadmium atom [PMID 35301059]; calcitriol [PMID 21592394]; enzyme inhibitor [PMID 23301498]; formaldehyde [PMID 23649840]; glycidyl methacrylate [PMID 36641056]; ivermectin [PMID 32959892]; leflunomide [PMID 28988120]; paracetamol [PMID 22230336, 33387578]; sodium arsenite [PMID 30528433]; testosterone [PMID 21592394]; valproic acid [PMID 29154799].
AFG2A is in a complex with G3BP1.